Compound: beta-D-Glucose
KEGG compound C00221
Also called: beta-D-Glucopyranose

Properties:
* Formula: C6H12O6
* Exact mass: 180.0634
* Mol weight: 180.16

Reactions:
* Cellobiose + H2O <=> 2 beta-D-Glucose (R00026, EC 3.2.1.21)
* beta-D-Glucose + NAD+ <=> D-Glucono-1,5-lactone + NADH + H+ (R01520, EC 1.1.1.47)
* beta-D-Glucose + NADP+ <=> D-Glucono-1,5-lactone + NADPH + H+ (R01521, EC 1.1.1.47)
* beta-D-Glucose + Oxygen <=> D-Glucono-1,5-lactone + Hydrogen peroxide (R01522, EC 1.1.3.4, 1.1.3.5)
* ATP + beta-D-Glucose <=> ADP + beta-D-Glucose 6-phosphate (R01600, EC 2.7.1.1, 2.7.1.2)
* alpha-D-Glucose <=> beta-D-Glucose (R01602, EC 5.1.3.3)
* Polyphosphate + beta-D-Glucose <=> Polyphosphate + beta-D-Glucose 6-phosphate (R02187, EC 2.7.1.63)
* Lactose 6'-phosphate + H2O <=> beta-D-Glucose + D-Galactose 6-phosphate (R03256, EC 3.2.1.85)
* 3-Ketolactose + H2O <=> 3-Keto-beta-D-galactose + beta-D-Glucose (R04783, EC 3.2.1.23)
* H2O + G00009 <=> beta-D-Glucose + G00171 (R05979, EC 3.2.1.106)
* 1,4-beta-D-Glucan(n+1) + H2O <=> 1,4-beta-D-Glucan(n) + beta-D-Glucose (R06077, EC 3.2.1.21)
* Cellobiose + H2O <=> 2 beta-D-Glucose (R06092, EC 3.2.1.21)
* Lactose 6'-phosphate + H2O <=> beta-D-Glucose + D-Galactose 6-phosphate (R06110, EC 3.2.1.85)
* 3-Ketolactose + H2O <=> 3-Keto-beta-D-galactose + beta-D-Glucose (R06144, EC 3.2.1.23)
* beta-D-Glucose + ADP <=> beta-D-Glucose 6-phosphate + AMP (R09086, EC 2.7.1.147)
* 4'-O-Demethylrebeccamycin + H2O <=> Dichloroarcyriaflavin A + beta-D-Glucose (R09568, EC 4.3.3.5)
* Dhurrin + H2O <=> (S)-4-Hydroxymandelonitrile + beta-D-Glucose (R10035, EC 3.2.1.21)
* Lotaustralin + H2O <=> (2R)-2-Hydroxy-2-methylbutanenitrile + beta-D-Glucose (R10039, EC 3.2.1.21)
* Linamarin + H2O <=> Acetone cyanohydrin + beta-D-Glucose (R10040, EC 3.2.1.21)
* p-Coumaroyl-D-glucose + Cyanidin 3-O-(6''-glucosyl-2''-xylosylgalactoside) <=> beta-D-Glucose + Cyanidin 3-O-[6-O-(6-O-4-hydroxycinnamoyl-beta-D-glucosyl)-2-O-beta-D-xylosyl-beta-D-galactoside] (R10236, EC 2.3.1.213)
* Isomaltose + H2O <=> beta-D-Glucose + D-Glucose (R11791, EC 3.2.1.205)
* beta-D-Mannose <=> beta-D-Glucose (R12664, EC 5.1.3.44)
* Glucosylceramide + H2O <=> N-Acylsphingosine + beta-D-Glucose (R12969, EC 3.2.1.62)
* 2-alpha-D-Glucosyl-D-glucose + H2O <=> beta-D-Glucose + D-Glucose (R12983, EC 3.2.1.216)
* Daidzin + H2O <=> Daidzein + beta-D-Glucose (R13051, EC 3.2.1.21)
* Genistin + H2O <=> Genistein + beta-D-Glucose (R13052, EC 3.2.1.21)
* Isoquercitrin + H2O <=> Quercetin + beta-D-Glucose (R13065, EC 3.2.1.21)
* Naringenin 7-O-beta-D-glucoside + H2O <=> Naringenin + beta-D-Glucose (R13081, EC 3.2.1.21)

Pathways:
* Glycolysis / Gluconeogenesis (map00010)
* Pentose phosphate pathway (map00030)
* Metabolic pathways (map01100)
* Biosynthesis of secondary metabolites (map01110)
* Microbial metabolism in diverse environments (map01120)
* Carbon metabolism (map01200)

Comment:
* D-Glucose

Cross-references:
* CAS: 492-61-5
* PubChem: 3521
* ChEBI: 15903
* PDB-CCD: BGC[PDBj]
* J-GLOBAL: J44.213E
